# Pyruvate carboxylase, mitochondrial (PC, UniProt P11498)

Organism: Homo sapiens
Cofactors: Biotin, 4 Manganese
EC: 6.4.1.1
Copies in the complex: 4

## Function
Pyruvate carboxylase catalyzes a 2-step reaction, involving the ATP-dependent carboxylation of the covalently attached biotin in the first step and the transfer of the carboxyl group to pyruvate in the second. Catalyzes in a tissue specific manner, the initial reactions of glucose (liver, kidney) and lipid (adipose tissue, liver, brain) synthesis from pyruvate.

## Reactions catalysed
Adenosine triphosphate + Pyruvic acid + Hydrogen carbonate => Adenosine diphosphate + Phosphate + Oxalacetic acid